# Tolmetin Predicted Metabolism Pathway new (PW176150)

Organism: Homo sapiens
Category: Metabolic

## Summary
Metabolites of Tolmetin are predicted with biotransformer.

## Proteins
Cytochrome P450 3A4 (CYP3A4, P08684)

## Compounds and other labels in the diagram
Liver; Tolmetin

## References
PMID 35536252